Reaction: (15Z)-tetracosenoyl-CoA (MNXM1103643) + diphosphate (MNXM11) + AMP (MNXM728294) = (15Z)-tetracosenoate (MNXM1108399) + ATP (MNXM3) + CoA (MNXM727276)
Mass and charge balanced.
Compounds:
- (15Z)-tetracosenoyl-CoA (MNXM1103643; chebi:74128), C45H76N7O17P3S, charge -4, SMILES CCCCCCCC/C=C\CCCCCCCCCCCCCC(=O)SCCNC(=O)CCNC(=O)[C@H](O)C(C)(C)COP(=O)([O-])OP(=O)([O-])OC[C@H]1O[C@@H](N2C=NC3=C2N=CN=C3N)[C@H](O)[C@@H]1OP(=O)([O-])[O-]
- diphosphate (MNXM11; chebi:33019), HO7P2, charge -3, SMILES [H]OP(=O)([O-])OP(=O)([O-])[O-]
- AMP (MNXM728294; chebi:456215), C10H12N5O7P, charge -2, SMILES NC1=NC=NC2=C1N=CN2[C@@H]1O[C@H](COP(=O)([O-])[O-])[C@@H](O)[C@H]1O
- (15Z)-tetracosenoate (MNXM1108399; chebi:32392), C24H45O2, charge -1, SMILES CCCCCCCC/C=C\CCCCCCCCCCCCCC(=O)[O-]
- ATP (MNXM3; chebi:30616), C10H12N5O13P3, charge -4, SMILES NC1=NC=NC2=C1N=CN2[C@@H]1O[C@H](COP(=O)([O-])OP(=O)([O-])OP(=O)([O-])[O-])[C@@H](O)[C@H]1O
- CoA (MNXM727276; chebi:57287), C21H32N7O16P3S, charge -4, SMILES CC(C)(COP(=O)([O-])OP(=O)([O-])OC[C@H]1O[C@@H](N2C=NC3=C2N=CN=C3N)[C@H](O)[C@@H]1OP(=O)([O-])[O-])[C@@H](O)C(=O)NCCC(=O)NCCS

The same reaction in each source database:
- BiGG: AMP C10H12N5O7P + Diphosphate + Nervonyl coenzyme A = ATP C10H12N5O13P3 + Coenzyme A + Nervonic acid
- BiGG: AMP C10H12N5O7P + Diphosphate + Nervonyl coenzyme A = Coenzyme A + ATP C10H12N5O13P3 + Nervonic acid
- MetaCyc: (15Z)-tetracosenoate + coenzyme A + ATP => (15Z)-tetracosenoyl-CoA + diphosphate + AMP
- ModelSEED: ATP + CoA + Nervonic acid = PPi + AMP + H+ + Nervonoyl-CoA
- VMH: ATP + Coenzyme A + nervonate => AMP + Diphosphate + nervonyl coenzyme A

Names: Fatty-acid--CoA ligase; Long-Chain-Fatty-Acid Coenzyme A Ligase; 15-tetracosenoate-CoA ligase; RXN-13290.c; long-chain-fatty-acid--CoA ligase
EC numbers: 6.2.1.3 (long-chain-fatty-acid--CoA ligase)
Source identifiers: BiGG FACOAL241, BiGG HMR_2978, MetaCyc RXN-13290, ModelSEED rxn19246, VMH FACOAL241, VMH HMR_2978
MetaNetX MNXR191033
